Organism: Homo sapiens
Source: CollecTRI2
Regulator class: candidate transcription cofactor
Content: signed links from curated resources and from text mining of abstracts (ExTRI2); counts in brackets are statements of an increase or a decrease

Activated targets (4):
- CDK1 (cyclin dependent kinase 1): ExTRI2; PMID 23780887
- MAD2L1 (mitotic arrest deficient 2 like 1): ExTRI2; PMID 24425774
- PPP2CA (protein phosphatase 2 catalytic subunit alpha): ExTRI2; PMID 27272709
- PTPA (protein phosphatase 2 phosphatase activator): ExTRI2 (2 up, 0 down); PMID 27272709, 29861864, 27469332

Targets with no sign in the literature, given a positive sign by the database's default rules (1):
- MMP9 (matrix metallopeptidase 9): ExTRI2; PMID 28239848

Regulator: PPP2R1A (protein phosphatase 2 scaffold subunit Aalpha)
